A KEGG ortholog group

## Functional classification
- KEGG Orthology (KO) > Not Included in Pathway or Brite > Unclassified: metabolism > Carbohydrate metabolism

The ortholog described above: 9-O-acetyl-N-acetylneuraminic acid deacetylase
KEGG ortholog K22111
Symbol: nanS

## Genes in model organisms
- Escherichia coli K-12 MG1655: nanS

## References
- Rangel A et al. Unexpected Diversity of Escherichia coli Sialate O-Acetyl Esterase NanS. J Bacteriol 198:2803-9 (2016) PMID:27481927
